MNXR169222: reaction in the MetaNetX namespace

Reaction: a ganglioside GA1 (d18:1(4E)) + N-acetylneuraminate = a ganglioside GM1b (d18:1(4E)) + H2O
Not balanced or not checked.
Compounds:
- a ganglioside GA1 (d18:1(4E)) (MNXM1104127; chebi:27938), C45H79N2O23*, charge 0, SMILES [*]C(=O)N[C@@H](CO[C@@H]1O[C@H](CO)[C@@H](O[C@@H]2O[C@H](CO)[C@H](O[C@@H]3O[C@H](CO)[C@H](O)[C@H](O[C@@H]4O[C@H](CO)[C@H](O)[C@H](O)[C@H]4O)[C@H]3NC(C)=O)[C@H](O)[C@H]2O)[C@H](O)[C@H]1O)[C@H](O)/C=C/CCCCCCCCCCCCC
- N-acetylneuraminate (MNXM1106046; chebi:35418), C11H18NO9, charge -1, SMILES CC(=O)N[C@H]1[C@H]([C@H](O)[C@H](O)CO)OC(O)(C(=O)[O-])C[C@@H]1O
- a ganglioside GM1b (d18:1(4E)) (MNXM1104486; chebi:78568), C56H95N3O31*, charge -1, SMILES [*]C(=O)N[C@@H](CO[C@@H]1O[C@H](CO)[C@@H](O[C@@H]2O[C@H](CO)[C@H](O[C@@H]3O[C@H](CO)[C@H](O)[C@H](O[C@@H]4O[C@H](CO)[C@H](O)[C@H](O[C@]5(C(=O)[O-])C[C@H](O)[C@@H](NC(C)=O)[C@H]([C@H](O)[C@H](O)CO)O5)[C@H]4O)[C@H]3NC(C)=O)[C@H](O)[C@H]2O)[C@H](O)[C@H]1O)[C@H](O)/C=C/CCCCCCCCCCCCC
- H2O (WATER; mnx:WATER), H2O, charge 0, SMILES [H]O[H]

The same reaction in each source database:
- Rhea 48468: a ganglioside GM1b (d18:1(4E)) + H2O = a ganglioside GA1 (d18:1(4E)) + N-acetylneuraminate
